LINC02473 (Homo sapiens): relations recorded in Comparative Toxicogenomics Database

LINC02473 is affected by 3,3',5,5'-tetrabromobisphenol A [PMID 33476716]; bisphenol A [PMID 33476716].